s of the vernalization pathway with edges (correlation between two genes) as known from the literature
Gene Regulatory Variation Mediates Flowering Responses to Vernalization along an Altitudinal Gradient in Arabidopsis. Léonie Suter, et al. Plant Physiol. 2014 Dec;166(4):1928-1942. PMC4256870, Figure 4

s of the vernalization pathway with edges (correlation between two genes) as known from the literature. Edge width indicates the strength of correlation. Red edges indicate correlations with r > 0.1, and blue edges indicate correlations with r < −0.1. A, for genotype Columbia ( and ; expression data of FRI were set to 0 for , as FRI is nonfunctional in this genotype) at late collection time follows expectations from the literature. B, for wild genotypes. Most edges follow expectations, except for the VIN3-AGL24 edge, where we find a negative correlation when a positive correlation would be expected (but compare with Supplemental Fig. S3). Another exception is MAF3, which interacts positively with both upstream VIN3 and downstream AGL20, when negative correlations would be expected for both. C, for genotypes from low altitudes. Asterisks indicate that edges differed significantly from genotypes from high altitudes (*P < 0.05, **P < 0.01, and ***P < 0.001). D, for genotypes from high altitudes. Asterisks indicate that edges differed significantly from genotypes from low altitudes.

Possible Homo sapiens genes, matched automatically to the figure's text: MAF, MAFA, FTO
